Relations between molecules in a Homo sapiens pathway from INOH.
These relations were computed from reaction records, so a cited paper may support only one of the underlying steps. Where INOH names a whole class, such as kinases, every member is listed, tested or not.

- Each of coenzyme A, succinyl-CoA, S(8)-succinyldihydrolipoamide, dihydrolipoamide is consumed under control of DLST.
- coenzyme A is used to produce dihydrolipoamide, succinyl-CoA.
- succinyl-CoA is used to produce S(8)-succinyldihydrolipoamide, coenzyme A.
- S(8)-succinyldihydrolipoamide is used to produce succinyl-CoA; dihydrolipoamide [PMID 8076640, 9620315].
- dihydrolipoamide is used to produce coenzyme A; S(8)-succinyldihydrolipoamide [PMID 8076640, 9620315].
- DLST controls production of S(8)-succinyldihydrolipoamide, coenzyme A, dihydrolipoamide, succinyl-CoA.
- coenzyme A reacts with S(8)-succinyldihydrolipoamide.
- succinyl-CoA reacts with dihydrolipoamide.

Genes (1): DLST
Small molecules (4): S(8)-succinyldihydrolipoamide; coenzyme A; dihydrolipoamide; succinyl-CoA

Pathway: Succinyl-CoA + Dihydro-lipoamide = CoA + S-Succinyl-dihydro-lipoamide ( Citrate cycle )